oxaloacetate(in) + 2-oxoglutarate(out) = oxaloacetate(out) + 2-oxoglutarate(in)
Rhea reaction RHEA:71603

Left side:
- oxaloacetate [oxaloacetate(2−)] (inside): CHEBI:16452; formula C4H2O5, charge -2; SMILES O=C([O-])CC(=O)C(=O)[O-]
- 2-oxoglutarate [2-oxoglutarate(2−)] (outside): CHEBI:16810; formula C5H4O5, charge -2; SMILES O=C([O-])CCC(=O)C(=O)[O-]
Right side:
- oxaloacetate [oxaloacetate(2−)] (outside): CHEBI:16452; formula C4H2O5, charge -2; SMILES O=C([O-])CC(=O)C(=O)[O-]
- 2-oxoglutarate [2-oxoglutarate(2−)] (inside): CHEBI:16810; formula C5H4O5, charge -2; SMILES O=C([O-])CCC(=O)C(=O)[O-]
Reaction SMILES (left to right): O=C([O-])CC(=O)C(=O)[O-].O=C([O-])CCC(=O)C(=O)[O-]>>O=C([O-])CC(=O)C(=O)[O-].O=C([O-])CCC(=O)C(=O)[O-]
Status: approved, transport across a membrane, chemically balanced.

Enzymes curated in Swiss-Prot (6 proteins, 6 organisms):
- Bos taurus (Bovine): SLC25A11, Mitochondrial 2-oxoglutarate/malate carrier protein (P22292; experimental; PMID:8363582)
- Sus scrofa (Pig): SLC25A11, Mitochondrial 2-oxoglutarate/malate carrier protein (F1RFX9; experimental; PMID:4063354)
- Caenorhabditis elegans: misc-1, Mitochondrial 2-oxoglutarate/malate carrier protein (P90992; by similarity)
- Homo sapiens (Human): SLC25A11, Mitochondrial 2-oxoglutarate/malate carrier protein (Q02978; by similarity)
- Mus musculus (Mouse): Slc25a11, Mitochondrial 2-oxoglutarate/malate carrier protein (Q9CR62; by similarity)
- Rattus norvegicus (Rat): Slc25a11, Mitochondrial 2-oxoglutarate/malate carrier protein (P97700; curator inference; PMID:3355813)

Literature: PMID:8363582, PMID:4063354, PMID:11083877
